Ica1l (MGI:MGI:1917625)
GO-CAM causal activity model. Organism: Mus musculus.

Annotated activities:
- Ica1l acts causally upstream of or within spermatid development [PMID 26306493]
- Ica1l has protein binding; input Pick1; occurs in testis [PMID 26306493]
Other statements:
- Ica1l (located in acrosomal vesicle) [PMID 26306493]